Automatic matches of the figure's words to Homo sapiens gene names (unchecked): ZEB2, ZEB1, HIF1A, TNF, CCL5, CCL18

Caption: Microenvironment drivers of the EMT. The development of therapy resistance is significantly impacted by EMT drivers related to the tumor microenvironment, including cancer-associated fibroblasts (CAFs), tumor-associated macrophages (TAMs), changes in the microRNAs, hypoxic conditions, extracellular matrix (ECM), and inflammatory and immune cells. These factors trigger various signaling pathways, including TGF-β, TNF-α, TGF-β, IL-1β, IL-6, HIFs, NOTCH, and WNT, which induce EMT-related transcription factors
Paper: Revisiting Treatment Strategies: Addressing Epithelial-to-Mesenchymal Transition-Induced Resistance in Hepatocellular Carcinoma. Roghayeh Naserkhaki, et al. BME Front. 2025 Jun 24;6(NA). PMC12187357, F1
Pathway figure: Microenvironment drivers of the EMT
